1-deoxy-D-xylulose 5-phosphate biosynthesis in Dechloromonas aromatica (strain RCB)

Class: Metabolic intermediate biosynthesis

Sub-pathway: 1-deoxy-D-xylulose 5-phosphate from D-glyceraldehyde 3-phosphate and pyruvate
Step 1 of 1: 1-deoxy-D-xylulose-5-phosphate synthase, gene dxs (Daro_3061), UniProt Q47BJ0, EC 2.2.1.7
  D-glyceraldehyde 3-phosphate + pyruvate + H(+) = 1-deoxy-D-xylulose 5-phosphate + CO2 [RHEA:12605]
  Cofactors: Mg(2+), thiamine diphosphate
  Function: Catalyzes the acyloin condensation reaction between C atoms 2 and 3 of pyruvate and glyceraldehyde 3-phosphate to yield 1-deoxy-D-xylulose-5-phosphate (DXP).
  Evidence for the pathway: by sequence model
